Pramlintide
KEGG drug group DG00120

## Class
Antidiabetic agent
DG02044  Hypoglycemic agent

## Members
D05594  Pramlintide (USAN/INN)
D05595  Pramlintide acetate (USAN)  <US>

## Comment
ATC code: A10BX05
